triclocarban
Oryzias latipes, Comparative Toxicogenomics Database, MeSH C009540

Effects on cell and tissue processes:
- [triclocarban affects the susceptibility to Testosterone] which results in increased negative regulation of intracellular estrogen receptor signaling pathway, in Tissues (PMID 28728110)
